Biosynthesis of secondary metabolites (SABIO-RK pathway) (part 7 of 7)

1097. ATP + ADP <-> ATP + ADP
   nucleoside-diphosphate kinase (EC 2.7.4.6): Rattus norvegicus Nme2 (P19804), Nme1 (Q05982); Saccharomyces cerevisiae
1098. ATP + Streptomycin <-> ADP + Streptomycin 6-phosphate
1099. H2O + Coenzyme A <-> Adenosine 3',5'-bisphosphate + 4'-Phosphopantetheine
   In phosphorous-containing anhydrides (EC 3.6.1): Arabidopsis thaliana NUDT15 (Q8GYB1), NUDT11 (Q8LET2)
   NAD+ diphosphatase (EC 3.6.1.22): Arabidopsis thaliana NUDT11 (Q8LET2)
   8-oxo-dGTP diphosphatase (EC 3.6.1.55): Arabidopsis thaliana NUDT25 (Q9C6Z2); Saccharomyces cerevisiae
   cofactors: Mg2+
1100. H2O + Streptomycin 6-phosphate <-> Phosphate + Streptomycin